Organism: Pseudomonas aeruginosa PAO1
Location: Cytoplasmic
General function: metabolic process
Specific function: oxidoreductase activity

Protein: probable short-chain dehydrogenase (PA3883)